emetine biosynthesis

8 reactions in ModelSEED biochemistry, ordered through shared intermediates.

1. deacetylisoipecoside dopamine-lyase (rxn04007): Secologanin + Dopamine => H2O + Deacetylisoipecoside. EC 4.3.3.3
2. unnamed reaction (rxn46493): S-Adenosyl-L-methionine + Deacetylisoipecoside <=> S-Adenosyl-homocysteine + H+ + 6-O-methyl-N-deacetylisoipecoside
3. unnamed reaction (rxn44154): H2O + 6-O-methyl-N-deacetylisoipecoside => D-Glucose + 6-O-methyl-N-deacetylisoipecoside aglycon. dG'0 -3.2 +/- 0.4 kcal/mol (eQuilibrator)
4. unnamed reaction (rxn44500): S-Adenosyl-L-methionine + 6-O-methyl-N-deacetylisoipecoside aglycon <=> S-Adenosyl-homocysteine + H+ + 6,7-O,O-dimethyl-N-deacetylisoipecoside aglycon
5. unnamed reaction (rxn42326): protoemetine => 6,7-O,O-dimethyl-N-deacetylisoipecoside aglycon
6. unnamed reaction (rxn48053): Dopamine + protoemetine => H2O + 7'-O-demethylcephaeline
7. unnamed reaction (rxn45747): S-Adenosyl-L-methionine + 7'-O-demethylcephaeline <=> S-Adenosyl-homocysteine + H+ + Cephaeline
8. unnamed reaction (rxn40613): S-Adenosyl-L-methionine + Cephaeline <=> S-Adenosyl-homocysteine + H+ + Emetine. EC 2.1.1.-

Classes: Alkaloid Biosynthesis; Nitrogen-Containing Secondary Compound Biosynthesis; Secondary Metabolite Biosynthesis